Pathway: L-proline biosynthesis
Organism: Anaeromyxobacter sp. (strain K)

Class: Amino-acid biosynthesis

Sub-pathway: L-glutamate 5-semialdehyde from L-glutamate
Step 2 of 2: Gamma-glutamyl phosphate reductase, gene proA (AnaeK_0225), UniProt B4UM59, EC 1.2.1.41
  L-glutamate 5-semialdehyde + phosphate + NADP(+) = L-glutamyl 5-phosphate + NADPH + H(+) [RHEA:19541]
  Location: Cytoplasm
  Evidence for the pathway: by sequence model
